Data on one enzyme class from the literature (BRENDA) (part 3 of 5)
Reaction: an (S)-2-hydroxy carboxylate + O2 = a 2-oxo carboxylate + H2O2

Huang, J.J.; Wang, W.J.; Ye, J.Q.; Peng, X.X. Glycerate-oxidizing activity of glycolate oxidase from leaves of Spinacia oleracea (2006), Zhi Wu Sheng Li Yu Fen Zi Sheng Wu Xue Xue Bao, 32, 183-188.
Organisms: Spinacia oleracea
Natural substrates and products: the enzyme is involved in the photorespiration process
Substrates and products: glycerate + O2 -> ? + H2O2
Cofactors: FAD; FMN; no activity with riboflavin and lumiflavin
Inhibitors (-): oxalate (34% inhibition at 5 mM, competitive); pyruvate (26% inhibition at 5 mM)
Ki: 0.75 mM for oxalate (pH 8.0, versus glycerate)
KM: 7.14 mM for glycerate (pH 8.0)
kcat: 1.04 s-1 for glycerate (pH 8.0)
Localisation: peroxisome
Source tissue: leaf
pH optimum: 8
Purification: native enzyme from leaves to homogeneity

Kupletskaya, M.B.; Sukacheva, M.V.; Kurakov, A.V.; Netrusov, A.I. Search for lactate oxidase producer microorganisms (2007), Appl. Biochem. Microbiol., 43, 178-181.
Organisms: Geotrichum candidum
Substrates and products: (S)-lactate + O2 -> acetate + CO2 + H2O; no substrate: oxalate, acetate, pyruvate, glycerol, propionate, succinate, fumarate, malate, maleate, tartrate, oxaloacetate, 2-oxoglutarate, glycocol,L-alanine, serine, glutamate, ascorbate, glucose, and fructose
Application: synthesis (optimization of production of lactate oxidase by cultivating strains under high aeration in a medium with 0.5% glucose and 2% lactate for 1 day results in activities of 130-140 U/l)

Vignaud, C.; Pietrancosta, N.; Williams, E.L.; Rumsby, G.; Lederer, F. Purification and characterization of recombinant human liver glycolate oxidase (2007), Arch. Biochem. Biophys., 465, 410-416.
Organisms: Homo sapiens
Substrates and products: glycolate + 2,6-dichlorophenolindophenol -> glyoxylate + reduced 2,6-dichlorophenolindophenol; glyoxylate + 2,6-dichlorophenolindophenol -> ?; L-lactate + 2,6-dichlorophenolindophenol -> pyruvate + reduced 2,6-dichlorophenolindophenol; L-mandelate + 2,6-dichlorophenolindophenol -> ?
Cofactors: FMN
Inhibitors (-): 2,6-dichlorophenolindophenol (inhibition by excess substrate); glycolate (inhibition by excess substrate); glyoxylate (inhibition by excess substrate); L-Mandelate (inhibition by excess substrate); Mandelate; oxalate
Ki: 0.078 mM for 2,6-dichlorophenolindophenol; 12 mM for glyoxylate; 36 mM for glycolate; 46 mM for glycolate; 92 mM for L-Mandelate
IC50: 1.8 mM for oxalate; 3.7 mM for Mandelate
KM: 0.0056 mM for glycolate; 0.033 mM for 2,6-dichlorophenolindophenol; 0.32 mM for glycolate; 1.5 mM for L-Mandelate; 3.4 mM for glyoxylate; 16.5 mM for L-lactate
kcat: 0.11 s-1 for L-Mandelate; 0.46 s-1 for L-lactate; 0.83 s-1 for glyoxylate; 3.6 s-1 for glycolate; 15.6 s-1 for glycolate
Source tissue: liver
Subunits: tetramer (gel filtration)
Molecular weight: 41290 Da (determined by mass spectrometry. After tag-removal two close bands appear on SDS-PAGE one at 45.287 kDa and one at 41.288 kDa); 45290 Da (determined by mass spectrometry. After tag-removal two close bands appear on SDS-PAGE one at 45.287 kDa and one at 41.288 kDa)
pH optimum: 7 (assay at)
Temperature optimum: 30 °C (assay at)
Storage: -70°C, concentrated solution, stable for several months
Cloning: expressed in Escherichia coli as a His-tagged fusion protein
Purification: purified in one step on hydroxyapatite column onto which it is strongly adsorbed. For the initial purification steps, FMN is added to the buffers

Li, S.J.; Umena, Y.; Yorita, K.; Matsuoka, T.; Kita, A.; Fukui, K.; Morimoto, Y. Crystallographic study on the interaction of L-lactate oxidase with pyruvate at 1.9 Angstrom resolution (2007), Biochem. Biophys. Res. Commun., 358, 1002-1007.
Organisms: Aerococcus viridans
Cofactors: FMN
Crystal structure: resolution to 1.9 A. One pyruvate molecule is bound to the active site and located near N5 position of FMN for subunits, A, B, and D in the asymmetric unit. The pyruvate molecule is stabilized by the interaction of its carboxylate group with the side-chain atoms of Tyr40, Arg181, His265, and Arg268, and of its keto-oxygen atom with the side-chain atoms of Tyr146, Tyr215, and His265

Murray, M.S.; Holmes, R.P.; Lowther, W.T. Active site and loop 4 movements within human glycolate oxidase implications for substrate specificity and drug design (2008), Biochemistry, 47, 2439-2449.
Organisms: Homo sapiens
Substrates and products: 2-hydroxyoctanoate + 2,6-dichlorophenolindophenol <=> 2-oxo-octanoate + reduced 2,6-dichlorophenolindophenol; glycolate + 2,6-dichlorophenolindophenol -> glyoxylate + reduced 2,6-dichlorophenolindophenol; glyoxylate + 2,6-dichlorophenolindophenol -> ? + reduced 2,6-dichlorophenolindophenol
Cofactors: FMN
Inhibitors (-): 4-carboxy-5-dodecylsulfanyl-1,2,3-triazole; glyoxylate (substrate inhibition at concentrations above 4 mM)
KM: 0.04 mM for 2-oxo-octanoate; 0.141 mM for glycolate; 2.2 mM for glyoxylate
kcat: 0.08 s-1 for 2-oxo-octanoate; 0.7 s-1 for glyoxylate; 4.1 s-1 for glycolate
pH optimum: 7.5 (assay at)
Temperature optimum: 37 °C (assay at)
Crystal structure: structures of recombinant GO complexed with sulfate, glyoxylate, and 4-carboxy-5-dodecylsulfanyl-1,2,3-triazole (CDST), determined by X-ray crystallography are reported. A loop region (loop 4), is completely visible when the GO active site contains a small ligand. Lack of electron density for this loop in the GOCDST complex, mimicking a large substrate, indicates that a disordered to ordered transition occurs with substrate binding. Conformational flexibility of Trp110 is responsible for enabling GO to react with R-hydroxy acids. Movement of Trp110 disrupts a hydrogen-bonding network between Trp110, Leu191, Tyr134, and Tyr208. This loss indicates that active site movements are directly linked to changes in the conformation of loop 4
Cloning: expressed in Escherichia coli as a His-tagged fusion protein
Purification: using a Ni-NTA-column, gel filtration and ion-exchange chromatography

Barre, O.; Mourlane, F.; Solioz, M. Copper induction of lactate oxidase of Lactococcus lactis: a novel metal stress response (2007), J. Bacteriol., 189, 5947-5954.
Organisms: Lactococcus lactis, Lactococcus lactis IL1403
Cofactors: no cofactor: NAD+ [Lactococcus lactis]
Metals and ions: Ag+ (up to 4fold induction) [Lactococcus lactis]; Cd2+ (induction) [Lactococcus lactis]; Cu2+ (exposure of cells to mM copper sulfate, strong induction. Highest induction at 0.3 mM, about 16-fold increase in activity. Identification of a copper-response element in the 5'-region of the LctO gene) [Lactococcus lactis]; Zn2+, Fe2+, Ni2+, Mn2+, and Ca2+ have no significant effect on lctO expression [Lactococcus lactis]
Subunits: x * 39000, calculated [Lactococcus lactis]
Molecular weight: 39000 Da (x * 39000, calculated) [Lactococcus lactis]
pI: 6 (calculated) [Lactococcus lactis]

Taniai, H.; Iida, K.; Seki, M.; Saito, M.; Shiota, S.; Nakayama, H.; Yoshida, S. Concerted action of lactate oxidase and pyruvate oxidase in aerobic growth of Streptococcus pneumoniae: role of lactate as an energy source (2008), J. Bacteriol., 190, 3572-3579.
Organisms: Streptococcus pneumoniae, Streptococcus pneumoniae GTC13809
Natural substrates and products: energy-yielding metabolism can be described as follows: as long as glucose is available, approximatelyone-fourth of the pyruvate formed is converted to acetate by the sequential action of pyruvate oxidase and acetate kinase with acquisition of additional ATP. The rest of the pyruvate is reduced by lactate dehydrogenase to form lactate, with partial achievement of redox balance. The lactate is oxidized by lactate oxidase back to pyruvate, which is converted to acetate as described above; and the sequential reactions mentioned above continue to occur as long as lactate is present [Streptococcus pneumoniae, Streptococcus pneumoniae GTC13809]
Variants: in an enzyme disruption mutant, the highest concentration of H2O2 attained in the medium is found to be approximately 1 mM, about one-fifth the level for the parental strain. Although cell growth continuous until glucose in the medium becomes undetectable even in the absence of added catalase, the maximum cell mass attained is considerably higher in the presence of catalase than in its absence. The maximum cell mass achieved in the presence of added catalase is reproducibly lower by 0.2 to 0.3 turbidity units than that of the parent [Streptococcus pneumoniae]

Furuichi, M.; Suzuki, N.; Dhakshnamoorhty, B.; Minagawa, H.; Yamagishi, R.; Watanabe, Y.; Goto, Y.; Kaneko, H.; Yoshida, Y.; Yagi, H.; Waga, I.; Kumar, P.K.; Mizuno, H. X-ray structures of Aerococcus viridans lactate oxidase and its complex with D-lactate at pH 4.5 show an alpha-hydroxyacid oxidation mechanism (2008), J. Mol. Biol., 378, 436-446.
Organisms: Aerococcus viridans
Crystal structure: unbound enzyme and in complex with D-lactate, both at pH 4.5. In the complex structure, the D-lactate resides in the substrate-binding site, but an active site base, His265, flips far away from the D-lactate, as compared with its conformation in the unbound state at pH 8.0. The flip of His265 triggers a large structural rearrangement, creating a new hydrogen bonding network between His265-Asp174-Lys221 and, furthermore, brings molecular oxygen in between D-lactate and His265. In the mechanism of the subsequent oxidative half-reaction, His265 flips back, pushing molecular oxygen into the substrate-binding site as the second substrate, and the reverse reaction takes place to produce hydrogen peroxide

Parra, A.; Casero, E.; Lorenzo, E.; Pariente, F.; Vazquez, L. Nanomechanical properties of globular proteins: lactate oxidase (2007), Langmuir, 23, 2747-2754.
Organisms: Pediococcus sp.
Crystal structure: study of the nanomechanical properties of lactate oxidase monolayer immobilized on gold substrate by atomic force microscopy. The data fit by the Hertz model for a conical indenter, an average value of Young's modulus for the protein layer is in the 0.5-0.8 GPa range

Romero, M.R.; Garay, F.; Baruzzi, A.M. Design and optimization of a lactate amperometric biosensor based on lactate oxidase cross-linked with polymeric matrixes (2008), Sens. Actuators B Chem., B131, 590-595.
Organisms: Pediococcus sp.
Application: analysis (development of a lactate biosensor through immobilization of lactate oxidase in an albumin and mucin composed hydrogel by gluitaraldehyde cross-linking and trapping between two polycarbonate membranes. Hydrogen peroxide produced is detected on a platinum electrode. The response time of the sensor to 0.010 mM lactate requires 90 s to give a 100% steady-state response of 0.079 microA. Linear behavior is obtained between0.7 microM and 1.5 mM. The detection limit calculated from the signal to noise ratio was 0.7 microM)

Magnani, D.; Barre, O.; Gerber, S.D.; Solioz, M. Characterization of the CopR regulon of Lactococcus lactis IL1403 (2008), J. Bacteriol., 190, 536-545.
Organisms: Lactococcus lactis, Lactococcus lactis IL1403
Natural substrates and products: lactate + O2 -> pyruvate + H2O2 [Lactococcus lactis, Lactococcus lactis IL1403]
Metals and ions: CuSO4 (induces copper regulated promoter, upregulates LctO 17fold (2D gel)) [Lactococcus lactis]
Activators (+): CuSO4 (200 microM for 45 min induces copper regulated promoter) [Lactococcus lactis]
Molecular weight: 40950 Da (MALDI-TOF MS, calculated, 383 amino acids) [Lactococcus lactis]

Ballesta-Claver, J.; Valencia-Miron, M.C.; Capitan-Vallvey, L.F. One-shot lactate chemiluminescent biosensor (2008), Anal. Chim. Acta, 629, 136-144.
Organisms: Pediococcus sp.
Natural substrates and products: L-lactate + O2 -> pyruvate + H2O2 (yoghurt mixed and homogenized in water, filtered (20-25 microm), this sample injected into the luminometer measuring cell containing the lactate biosensor-system)
pH optimum: 8.8 (0.1 M Tris buffer, compromise between optimal lactate oxidase pH 7.5 and optimal pH of 9.5 for peroxidase from Arthromyces ramosus in the combined biosensor system)
Application: diagnostics (lactate biosensor development based on an enzymatic recognition system using lactate oxidase and a transduction system based on laminol, peroxidase from Arthromyces ramosus and metallic aluminum, immobilized in a plastic support by a polyion complex membrane prepared from poly-L-lysine hydrobromide and poly(sodium 4-styrenesulfonate))

Nawawi, R.A.; Baiano, J.C.; Kvennefors, E.C.; Barnes, A.C. Host-directed evolution of a novel lactate oxidase in Streptococcus iniae isolates from barramundi (Lates calcarifer) (2009), Appl. Environ. Microbiol., 75, 2908-2919.
Organisms: Streptococcus iniae, Streptococcus iniae QMA0177
Natural substrates and products: lactate + O2 -> pyruvate + H2O2 [Streptococcus iniae, Streptococcus iniae QMA0177]
Specific activity: 28.07 µmol/min/mg (type 1 enzyme expressed in Escherichia coli BL21Star, 10 mM potassium phophate, pH 6,5, 0.01 mM flavin adenine nucleotide, 37°C, 0.02% 2,2-azinobis (3-ethylbenzthiazolinesulfonic acid), 10 mM L-(+)-lactate, 0.5 U horseradish peroxidase (peroxidase-coupled spectrophotometric assay)) [Streptococcus iniae]; 45.76 µmol/min/mg (type 2 enzyme expressed in Escherichia coli BL21Star, 10 mM potassium phophate, pH 6.5, 0.01 mM flavin adenine nucleotide, 37°C, 0.02% 2,2-azinobis (3-ethylbenzthiazolinesulfonic acid), 10 mM L-(+)-lactate, 0.5 U horseradish peroxidase (peroxidase-coupled spectrophotometric assay)) [Streptococcus iniae]
Subunits: monomer (1 * 42384, type 1 enzyme) [Streptococcus iniae]; monomer (1 * 44038, type 2 enzyme) [Streptococcus iniae]
Molecular weight: 42380 Da (calculated, 390 amino acids, 869 bp) [Streptococcus iniae]; 42384 Da (1 * 42384, type 1 enzyme) [Streptococcus iniae]; 44038 Da (1 * 44038, type 2 enzyme) [Streptococcus iniae]; 44040 Da (calculated, 407 amino acids, 920 bp, 51 bp repeat sequence compared to type 1 enzyme) [Streptococcus iniae]
Cloning: PCR-amplification, expression in Escherichia coli BL21 Star [Streptococcus iniae]
Purification: centrifugation, washing with 10 mM potassium phosphate buffer, pH 6.5, stored at -20°C, resuspended with same buffer, treated with lysozyme followed by disruption with glass beads in a bead mill, centrifugation, supernatants used for enzyme assays [Streptococcus iniae]

Pennati, A.; Gadda, G. Involvement of ionizable groups in catalysis of human liver glycolate oxidase (2009), J. Biol. Chem., 284, 31214-31222.
Organisms: Homo sapiens
Reaction and mechanism: an (S)-2-hydroxy carboxylate + O2 = a 2-oxo carboxylate + H2O2 (the pH affects the kinetic steps of the catalytic mechanism of human glycolate oxidase, the enzyme shows a ping-pong bi-bi kinetic mechanism between pH 6.0 and 10.0, overview. Formation of the enzyme-substrate complex suggests the presence of a protonated group participating in substrate binding)
Natural substrates and products: glycolate + O2 -> glyoxylate + H2O2
Cofactors: flavin (dependent on)
Inhibitors (-): chloride (inhibits the enzyme at high concentrations)
Ki: 280 mM for chloride (pH 7.0, 25°C)
KM: stopped-flow, steady-state, and presteady-state kinetics at different pH values, pH profiles, detailed overview; 0.2 mM for glycolate (pH 7.5, 30°C, recombinant enzyme, first order); 0.23 mM for glycolate (pH 7.0, 30°C, recombinant enzyme, first order); 0.44 mM for O2 (pH 7.5, 30°C, recombinant enzyme, first order); 0.59 mM for O2 (pH 9.0, 30°C, recombinant enzyme, first order); 0.64 mM for O2 (pH 7.0, 30°C, recombinant enzyme, first order); 2 mM for glycolate (pH 9.0, 30°C, recombinant enzyme, first order)
kcat: a second-order rate constant for the capture of glycolate (kcat/Kglycolate) of 68300 M/s, and a second-order rate constant for reaction of the reduced flavin with oxygen (kcat/Koxygen) of 24500 Ms; 15.7 s-1 for glycolate (pH 7.0, 30°C, recombinant enzyme, first order); 20 s-1 for glycolate (pH 7.5, 30°C, recombinant enzyme, first order); 31.2 s-1 for glycolate (pH 9.0, 30°C, recombinant enzyme, first order); 54.1 s-1 for flavin (pH 7.0, 30°C, flavin reduction)
Function: malfunction (the enzyme is involved in primary hyperoxaluria, a genetic disorder where overproduction of oxalate results in the formation of kidney stones)
Localisation: peroxisome
Source tissue: liver
Variants: H260A (site-directed mutagenesis); H260Q (site-directed mutagenesis)
pH optimum: 7.5
pH range: 5-10 (pH profiles, the enzyme shows a ping-pong bi-bi kinetic mechanism between pH 6.0 and 10.0, overview)
Temperature optimum: 30 °C (assay at)
Purification: recombinant enzyme by nickel affinity chromatography, ammonium sulfate fractionation and dialysis
Application: drug development (in humans the enzyme is a potential drug target for treatment of primary hyperoxaluria, a genetic disorder where overproduction of oxalate results in the formation of kidney stones)

Lowinsohn, D.; Bertotti, M. A biosensor based on immobilization of lactate oxidase in a PB-CTAB film for FIA determination of lactate in beer samples (2008), J. Braz. Chem. Soc., 19, 637-642.
Organisms: Pediococcus sp.
Natural substrates and products: lactate + O2; comment, then products: lactate detection in beer samples pyruvate + H2O2 H2O2 oxidizes Prussian Blue on an electrode, the concomitant electron flow is measured (not stated)
Substrates and products: lactate + O2 lactate detection in beer samples; products: pyruvate + H2O2 H2O2 oxidizes Prussian Blue on an electrode, the concomitant electron flow is measured
Storage: below 0°C, 0.1 mol/l phosphate buffer, pH 7.2 (potassium and sodium salts), 2.2 mg lactate oxidase in 0.5 ml buffer, enzymatic activity stable for several weeks
Application: diagnostics lactate biosensor (FIA amperometric detection), tested with beer samples, detection limit: 0.84 micromol/l, three-electrode cell with AG/AGCl, NaCl reference electrode, platinum wire, glassy carbon electrode, the latter layered with Prussian Blue film of K3Fe(CN)6, Fe(III), KCl, cetyltrimethylammonium bromide, pH 1.7 maintained with HCl, lactate oxidase immobilized onto the Prussian Blue-modified glassy carbon electrode, enzyme layer covered by a Nafion-ethanol solution, storage in phosphate buffer, pH 6.9
pH Optimum: 6.9 phosphate buffer, optimal operating conditions

Xu, H.; Zhang, J.; Zeng, J.; Jiang, L.; Liu, E.; Peng, C.; He, Z.; Peng, X. Inducible antisense suppression of glycolate oxidase reveals its strong regulation over photosynthesis in rice (2009), J. Exp. Bot., 60, 1799-1809.
Organisms: Oryza sativa
Natural substrates and products: glycolate + O2 -> glyoxylate + H2O2; GLO is a typical photorespiratory enzyme and it exerts a strong regulation over photosynthesis, possibly through a feed-back inhibition on Rubisco activase, the glyoxylate cycle may be partially activated to compensate for the photorespiratory glyoxylate when GLO is suppressed in rice
Function: physiological function (a positive and linear correlation exists between GLO activities and the net photosynthetic rates, PN, and photoinhibition subsequently occurrs once PN reduction surpasses 60%, indicating GLO can exert a strong regulation over photosynthesis. Isocitrate lyase and malate synthase, two key enzymes in the glyoxylate cycle, are highly up-regulated under GLO deficiency)
Expression: down-regulated (the suppression effect of estradiol is dependent on the concentration of estradiol. A reduction of about 60% is observed when 0.001 mM estradiol is applied for 10 d, and the maximal reduction of over 90% occurs at 0.005 mM)
Source tissue: leaf
Variants: phenotypes of GLO-suppressed plants under air and high CO2, overview. The plants with 30%, 60%, and 90% reduced GLO activities accumulate 40, 60, and 130fold, respectively, more glycolate than the wild-type
Cloning: determination of at least five putative GLO gene members in the rice genome, which are located on chromosome 3, 4, and 7, respectively

Fahnenstich, H.; Scarpeci, T.E.; Valle, E.M.; Fluegge, U.I.; Maurino, V.G. Generation of hydrogen peroxide in chloroplasts of Arabidopsis overexpressing glycolate oxidase as an inducible system to study oxidative stress (2008), Plant Physiol., 148, 719-729.
Organisms: Arabidopsis thaliana
Natural substrates and products: glycolate + O2 -> glyoxylate + H2O2
Function: metabolism (the enzyme is involved in the glyoxylate metabolism, overview)
Expression: up-regulated (Arabidopsis thaliana plants overexpressing glycolate oxidase in chloroplasts accumulates both hydrogen peroxide and glyoxylate, enzyme-overexpressing plants show retarded development, yellowish rosettes, and impaired photosynthetic performance. The plants develop oxidative stress lesions under photorespiratory conditions but grow like wild-type plants under nonphotorespiratory conditions)
Localisation: chloroplast
Source tissue: leaf
Variants: Arabidopsis thaliana plants overexpressing glycolate oxidase in chloroplasts accumulates both hydrogen peroxide and glyoxylate, enzyme-overexpressing plants show retarded development, yellowish rosettes, and impaired photosynthetic performance. The plants develop oxidative stress lesions under photorespiratory conditions but grow like wild-type plants under nonphotorespiratory conditions, phenotype, overview

Zelitch, I.; Schultes, N.P.; Peterson, R.B.; Brown, P.; Brutnell, T.P. High glycolate oxidase activity is required for survival of maize in normal air (2009), Plant Physiol., 149, 195-204.
Organisms: Zea mays
Natural substrates and products: glycolate + O2 -> glyoxylate + H2O2
Specific activity: metabolism of glycolate by maize leaf discs in darkness in a segregating mutant population with varying GO activities, overview
Function: physiological function (the enzyme performs an essential step in the operation of the oxidative photorespiratory cycle accompanying photosynthetic CO2 assimilation in C3 plants)
Localisation: peroxisome
Source tissue: leaf; seedling
Variants: the GO knockout mutation mutant, with themutant allele go1-m1::Ac, leads to a segregated seedling lethal phenotype
Cloning: gene GO1, DNA and amin acid sequence determination and analysis, phylogenetic tree

Eprintsev, A.; Semenov, A.; Navid, M.; Popov, V. Physical, chemical, and regulatory properties of glycolate oxidase in C3 and C4 plants (2009), Russ. J. Plant Physiol., 56, 164-167.
Organisms: Glycine max, Zea mays
Natural substrates and products: glycolate + O2 -> glyoxylate + H2O2 [Zea mays, Glycine max]
KM: Michaelis-Menten kinetics [Zea mays, Glycine max]; 0.02 mM for glycolate (mesophyll cell enzyme) [Zea mays]; 0.056 mM for glycolate (bundle sheath cell enzyme) [Zea mays]; 0.06 mM for glycolate (leaf enzyme) [Glycine max]
Specific activity: 0.65 µmol/min/mg (purified native enzyme from leaves) [Zea mays]; 1546 µmol/min/mg (purified native enzyme from mesophyll bundle sheath) [Zea mays]
Function: metabolism (the enzyme is involved in the metabolism of glycolate) [Glycine max]; metabolism (the enzyme is involved in the metabolism of glycolate, glycolate oxidase is a key enzyme involved in C3 photorespiration metabolic pathway, the process where plants lose up to half of assimilated carbon) [Zea mays]; physiological function (role in C3 and C4 plants and associated regulation mechanisms) [Zea mays, Glycine max]
Source tissue: bundle sheath [Zea mays]; leaf [Zea mays, Glycine max]; mesophyll [Zea mays]
Subunits: quaternary structure of C3 plant GO, overview [Zea mays]; octamer [Glycine max]; tetramer (2 x 37000 + 2 * 44000, SDS-PAGE) [Zea mays]
Molecular weight: 44000 Da (2 x 37000 + 2 * 44000, SDS-PAGE) [Zea mays]; 160000 Da (sequence calculation) [Zea mays]
pH range: the dependence of GO activity on pH is bell-shaped [Zea mays]
Purification: native enzyme from leaves 207fold by ammonium sulfate fractionation, gel filtration, anion exchange chromatography, and again gel filtration [Glycine max]; native enzyme from maize leaf bundle sheath 46.6fold by gel filtration, anion exchange chromatography, and again gel filtration. Native enzyme 10.5fold from leaf mesophyll, by ammonium sulfate fractionation, gel filtration, anion exchange chromatography, and again gel filtration [Zea mays]

Yashina, E.I.; Borisova, A.V.; Karyakina, E.E.; Shchegolikhina, O.I.; Vagin, M.Y.; Sakharov, D.A.; Tonevitsky, A.G.; Karyakin, A.A. Sol-gel immobilization of lactate oxidase from organic solvent: toward the advanced lactate biosensor (2010), Anal. Chem., 82, 1601-1604.
Organisms: Pediococcus sp.
Specific activity: 72 µmol/min/mg (commercial preparation, pH not specified in the publication, temperature not specified in the publication)
Source tissue: commercial preparation
Variants: immobilization of the enzyme from water-organic solvent mixture on biosensor membranes, most active enzyme containing membranes are obtained using triethoxysiloxanes: gamma-aminopropyl-,vinyl-, or phenyl-triethoxysiloxane, method optimization and evaluation, overview. Lactate oxidase remains with more than 60% of it is initial activity after exposing to water-isopropanol mixtures with over 90% v/v content of organic solvent
Organic solvents: isopropanol (lactate oxidase retains with more than 60% of it is initial activity after exposing to water-isopropanol mixtures with over 90% v/v content of organic solvent)

de Bari, L.; Valenti, D.; Atlante, A.; Passarella, S. L-lactate generates hydrogen peroxide in purified rat liver mitochondria due to the putative L-lactate oxidase localized in the intermembrane space (2010), FEBS Lett., 584, 2285-2290.
Organisms: Rattus norvegicus
Natural substrates and products: (S)-lactate + O2 -> pyruvate + H2O2
Cofactors: FMN (dependent on)
Inhibitors (-): NAD+ (competitive)
Ki: 0.03 mM for NAD+ (pH 7.4, 25°C)
KM: 0.0052 mM for (S)-lactate (pH 7.4, 25°C)
Localisation: mitochondrial intermembrane space (exclusively); subcellular localization analysis, no enzyme activity in cytosol, mitochondrial membrane, or mitochondrial matrix, overview
Source tissue: liver
pH optimum: 7.4 (assay at)
pH range: 6-9 (L-LAC-OX activity is rather constant in 6.0-9.0 pH range)
Temperature optimum: 25 °C (assay at)
Purification: native enzyme, subcellular fractionation

Casero, E.; Petit-Dominguez, M.D.; Parra-Alfambra, A.M.; Gismera, M.J.; Pariente, F.; Lorenzo, E.; Vazquez, L. One-step covalent microcontact printing approach to produce patterns of lactate oxidase (2010), Phys. Chem. Chem. Phys., 12, 2830-2837.
Organisms: Pediococcus sp.
Specific activity: 41 µmol/min/mg (commercial preparation, pH 7.0, temperature not specified in the publication)
Source tissue: commercial preparation
Variants: imobilization of the enzyme on gold electrodes, determination of lactate oxidase patterns with gold substrates, in terms of homogeneity, compactness and stability, overview. LOx is directly stamped to a bare gold surface, LOx is previously covalently bonded to a thiolated molecule, dithiodipropionic acid di-N-succinimidyl ester, and this conjugate is transferred from an elastomeric stamp to a bare gold substrate, formation of a LOx/DTSP micropattern on a bare gold surface, which is followed by exposure to a solution containing hexadecylmercaptane
pH optimum: 7 (assay at)

Kataky, R.; Zawawi, R.M. Modification of the chiral selectivity of D-glucose oxidase and L-lactate oxidase in a collagen matrix (2010), Phys. Chem. Chem. Phys., 12, 9183-9187.
Organisms: Pediococcus sp.
KM: Michaelis-Mentin kinetics, overview
Specific activity: 20 µmol/min/mg (commercial preparation, pH not specified in the publication, temperature not specified in the publication)
Source tissue: commercial preparation
Variants: construction and evaluation of a biosensor of chiral, biocompatible, conducting material comprising collagen I, silica gel and ferrocene involving glucose oxidase/lactate oxidase enzymes. Preparation of the ferrocene/collagen or ferrocene/collagen/silica modified electrodes. The material modifies and inverts the chiral selectivity of D-glucose oxidase and L-lactate oxidase in collagen incorporated in tetramethoxysilane, overview
pH optimum: 7 (assay at)
Temperature optimum: 25 °C (assay at)

Barawkar, D.; Meru, A.; Bandyopadhyay, A.; Banerjee, A.; Deshpande, A.; Athare, C.; Koduru, C.; Khose, G.; Gundu, J.; Mahajan, K.; Patil, P.; Kandalkar, S.; Niranjan, S.; Bhosale, S.; De, S.; Mukhopadhyay, S.; Chaudhary, S.; Koul, S.; Singh, U.; Chugh, A. Potent and selective inhibitors of long chain l-2-hydroxy acid oxidase reduced blood pressure in DOCA salt-treated rats (2011), ACS Med. Chem. Lett., 2, 919-923.
Organisms: Rattus norvegicus
Cofactors: FMN
Inhibitors (-): 3-methyl-4-(2-phenylethyl)-1H-pyrazole-5-carboxylic acid; 4-(1-benzothiophen-2-ylmethyl)-3-methyl-1H-pyrazole-5-carboxylic acid; 4-(4-fluorophenyl)-3-methyl-1H-pyrazole-5-carboxylic acid (35% inhibition at 0.010 mM); 4-(biphenyl-3-ylmethyl)-3-methyl-1H-pyrazole-5-carboxylic acid; 4-[(4'-fluorobiphenyl-3-yl)methyl]-3-methyl-1H-pyrazole-5-carboxylic acid; treatment with 4-[(4'-fluorobiphenyl-3-yl)methyl]-3-methyl-1H-pyrazole-5-carboxylic acid or 4-(1-benzothiophen-2-ylmethyl)-3-methyl-1H-pyrazole-5-carboxylic acid results in a significant reduction or attenuation of blood pressure in an established or developing model of hypertension, deoxycorticosterone acetate-treated rats
IC50: 0.0003 mM for 4-[(4'-fluorobiphenyl-3-yl)methyl]-3-methyl-1H-pyrazole-5-carboxylic acid (pH and temperature not specified in the publication); 0.0003 mM for 4-(1-benzothiophen-2-ylmethyl)-3-methyl-1H-pyrazole-5-carboxylic acid (pH and temperature not specified in the publication); 0.0091 mM for 4-(biphenyl-3-ylmethyl)-3-methyl-1H-pyrazole-5-carboxylic acid (pH and temperature not specified in the publication); 427 mM for 3-methyl-4-(2-phenylethyl)-1H-pyrazole-5-carboxylic acid (pH and temperature not specified in the publication)
Function: physiological function (pharmacological role of the enzyme in the management of blood pressure)
Localisation: peroxisome
Source tissue: kidney; liver
Subunits: x * 39000, about, sequence calculation; molecular modeling studies using the rat Hao2 crystal structure, PDB ID 1TB3, overview
Molecular weight: 39000 Da (x * 39000, about, sequence calculation)
Application: drug development (isozyme Hao2 is a target for drug development in high blood pressure)

Enzyme: EC 1.1.3.15: (S)-2-hydroxy-acid oxidase.
Huang 2006, Names used: glycolate oxidase; GO
Vignaud 2007, Names used: glycolate oxidase
Murray 2008, Protein: HAO1 (Q9UJM8)
Murray 2008, Names used: glycolate oxidase
Barre 2007, Protein: lctO (Q9CG58) (authors suggest a different annotation for the lctO gene with LctO translation starting at Met-18, encoding a protein of 366 amino acids) [Lactococcus lactis, Lactococcus lactis IL1403]
Barre 2007, Names used: LctO [Lactococcus lactis]
Taniai 2008, Protein: activities of both lactarte oxidase and pyruvate oxidase in wild-type cultures are detectable even in the early exponential phase of growth and attain the highest levels in the early stationary phase [Streptococcus pneumoniae]
Parra 2007, Protein: commercial preparation
Romero 2008, Protein: commercial preparation
Magnani 2008, Protein: lctO (Q9CG58) (IL 1403) [Lactococcus lactis, Lactococcus lactis IL1403]
Magnani 2008, Names used: lactate oxidase [Lactococcus lactis]; LctO [Lactococcus lactis]
Ballesta-Claver 2008, Names used: lactate oxidase; LOX
Nawawi 2009, Protein: DQ08_07070 (A9QH69), A9QH71 (DQ08_07070 (A9QH69): strains QMA0165 (type 1 enzyme); A9QH71: type 2 lactate oxidase isolated from Strptococcus iniae; major pathogen of farmed fish, type 2 is an isolate from diseased barramundi (Lates calcarifer) in Northern Territory, Australia) [Streptococcus iniae]; A9QH71 (type 2 lactate oxidase isolated from Strptococcus iniae; major pathogen of farmed fish, type 2 is an isolate from diseased barramundi (Lates calcarifer) in Northern Territory, Australia) [Streptococcus iniae QMA0177]
Nawawi 2009, Names used: lactate oxidase (flavin mononucleotide-dependent) [Streptococcus iniae]; LctO (type 1 enzyme) [Streptococcus iniae]; LctO (type 2 enzyme (novel variant of lactate oxidase gene)) [Streptococcus iniae]
Pennati 2009, Protein: HAO1 (Q9UJM8)
Pennati 2009, Names used: glycolate oxidase; GOX
Lowinsohn 2008, Names used: lactate oxidase; LctO
Xu 2009, Protein: GLO1 (Q10CE4) (cv. Shishoubaimao)
Xu 2009, Names used: GLO; glycolate oxidase
Fahnenstich 2008, Protein: At3g14420 (Q56ZN0)
Fahnenstich 2008, Names used: glycolate oxidase
Zelitch 2009, Protein: gene GO1
Zelitch 2009, Names used: glycolate oxidase
Eprintsev 2009, Protein: cv. Pripyat, various isozymes [Glycine max]; cv. Voronezhskaya 76, various isozymes [Zea mays]
Eprintsev 2009, Names used: glycolate oxidase [Zea mays, Glycine max]
Yashina 2010, Names used: lactate oxidase
de Bari 2010, Names used: L-LAC-OX; L-lactate oxidase
Casero 2010, Names used: lactate oxidase; LOX
Kataky 2010, Names used: L-lactate oxidase; L-LOx; lactate oxidase
Barawkar 2011, Names used: Hao2; L-2-hydroxy acid oxidase; long chain l-2-hydroxy acid oxidase